Relations of Homo sapiens LINC01560 in Comparative Toxicogenomics Database, through Pathway Commons
Gene-to-gene relations here were derived automatically, often by joining two papers through a shared chemical. They need not mean that one gene acts on the other.

LINC01560 has its expression controlled by NOG [PMID 27188386].
LINC01560 is affected by acrylamide [PMID 32763439]; avobenzone [PMID 31016361]; dorsomorphin [PMID 27188386]; paracetamol [PMID 22230336]; phenylmercury acetate [PMID 26272509, 27188386]; valproic acid [PMID 23179753, 24383497].